Pathway figure: Simplified MAPK signaling pathway diagram depicting places where Mn has (demonstrated previously and in this study) an effect
Paper: Manganese modulation of MAPK pathways: effects on upstream mitogen activated protein kinase kinases (MKKs) and mitogen activated kinase phosphatase-1 (MKP-1) in microglial cells. Patrick L. Crittenden, et al. J Appl Toxicol. ;31(1):1-10. PMC2995008, F7

Caption: Simplified MAPK signaling pathway diagram depicting places where Mn has (demonstrated previously and in this study) an effect. In microglial cells, this pathway can be activated by a variety of stimuli, including inflammagens, such as LPS. Arrows beside components of the pathway denote increases or decreases caused by Mn (↑, ↓, respectively). Potential effects of Mn on MAP3K have not been studied yet and are hence marked with a question mark (?). Abbreviations: Mitogen activated protein kinase kinase kinase (MAP3K, i.e., MLK3, TAK, ASK1); mitogen activated protein kinase kinase (MAP2K, i.e. MKK-1/2, MKK-4, MKK-3/6); mitogen activated protein kinase (MAPK, i.e., extracellular regulated protein kinase [ERK], p38, c-Jun N-terminal kinase [JNK]); mitogen activated kinase phosphatase-1 (MKP-1); interleukin-6 (IL-6); tumor necrosis factor-alpha (TNF-α ); cyclooxygenase-2 (Cox-2).
